Muc19 mouse PMID:32899224
GO-CAM causal activity model. Organism: Mus musculus.
Gene products: Muc19

Activities:
1. activity of Muc19 [mutant phenotype: PMID 32899224]
   occurs in: CD4-positive helper T cell [PMID 32899224]
   is causally upstream of or within homeostasis of number of cells [mutant phenotype: PMID 32899224]
2. activity of Muc19 [direct assay: PMID 32899224]
   occurs in: respiratory tract [PMID 32899224]
3. activity of Muc19 [direct assay: PMID 32899224]
   is causally upstream of or within response to virus [direct assay: PMID 32899224]